Regulon: RspR regulon
Species: Paracoccus denitrificans PD1222
Database: RegPrecise 3
Biological process: L-gulonate utilization
Effector: L-gulonate; D-mannonate
Regulator family: GntR/Others
Regulog: RspR - Rhodobacterales
Regulator type: Transcription factor
Regulation mode: repressor
Size: 9 genes in 1 operons
Method: comparative genomics reconstruction; positions are relative to the first gene's start codon

Regulated operons:
Operon rspR-rspP-rspQ-rspM-rspB-COG1304-uxuA-uxuB-kdgK
  Site: TTTACTAGTATGCAAGTATG at -48 (score 5.8)
  rspR (Pden_5067): Transcriptional regulator for L-gulonate utilization, GntR family
  rspP (Pden_5066): L-gulonate/D-mannonate-specific TRAP-type transport system, periplasmic component
  rspQ (Pden_5065): L-gulonate/D-mannonate-specific TRAP-type transport system, small permease component
  rspM (Pden_5064): L-gulonate/D-mannonate-specific TRAP-type transport system, large permease component
  rspB (Pden_5063): L-gulonate dehydrogenase, COG1063 family
  COG1304 (Pden_5062): L-lactate dehydrogenase (FMN-dependent) and related alpha-hydroxy acid dehydrogenases
  uxuA (Pden_5061): Mannonate dehydratase (EC 4.2.1.8)
  uxuB (Pden_5060): D-mannonate oxidoreductase (EC 1.1.1.57)
  kdgK (Pden_5059): 2-dehydro-3-deoxygluconate kinase (EC 2.7.1.45)
